MNXR184231: reaction in the MetaNetX namespace

Reaction: Reduced flavin (MNXM728242) + O2 (MNXM735438) + marnerol (MNXM819059) = Flavin (MNXM729101) + 23-hydroxymarnerol (MNXM819060) + H2O (WATER)
Not balanced or not checked.
Compounds:
- Reduced flavin (MNXM728242; seedM:cpd21035), C12H11N4O2*, charge 0, SMILES [*]N1C2=CC(C)=C(C)C=C2NC2C(=O)NC(=O)N=C21
- O2 (MNXM735438; chebi:15379), O2, charge 0, SMILES O=O
- marnerol (MNXM819059; metacycM:CPD-21326), C30H52O, charge 0, SMILES CC(C)=CCC/C(C)=C/CC/C(C)=C/CC[C@]1(C)[C@H](C)CCC(=C(C)C)[C@H]1CCCO
- Flavin (MNXM729101; seedM:cpd11630), C12H9N4O2*, charge 0, SMILES [*]N1C2=CC(C)=C(C)C=C2N=C2C(=O)NC(=O)N=C21
- 23-hydroxymarnerol (MNXM819060; metacycM:CPD-21327), C30H52O2, charge 0, SMILES CC(C)=CCC/C(C)=C/CC/C(C)=C/CC[C@]1(C)[C@H](C)CC/C(=C(\C)CO)[C@H]1CCCO
- H2O (WATER; mnx:WATER), H2O, charge 0, SMILES [H]O[H]
EC numbers: 1.14.14.M30

The same reaction in each source database:
- ModelSEED rxn41747: O2 + Reduced flavin + marnerol = H2O + H+ + Flavin + 23-hydroxymarnerol
